Kinase: Prkaa1 (protein kinase AMP-activated catalytic subunit alpha 1)
Species: Rattus norvegicus
Database: PhosphoSitePlus kinase-substrate dataset
Notation: residue and position, then seven residues on each side, with modifiable residues in lower case

Substrates (21):
- Nos3 (nitric oxide synthase 3): S1176 TSRIRtQsFsLQERQ (in vivo and in vitro); T494 TGITRKKtFKEVANA (in vivo and in vitro)
- Pfkfb2 (6-phosphofructo-2-kinase/fructose-2,6-biphosphatase 2): S469 PVRMRRNsFtPLSSS (in vivo and in vitro)
- Prkab1 (protein kinase AMP-activated non-catalytic subunit beta 1): S24 HKTPRRDssGGTKDG (in vitro); S96 KEVYLSGsFNNWsKL in AMPK1_CBM (in vitro); S25 KTPRRDssGGTKDGD (in vitro); S182 DVSELSssPPGPYHQ (in vitro); S101 SGsFNNWsKLPLTRs in AMPK1_CBM (in vitro); S108 sKLPLTRsQNNFVAI in AMPK1_CBM (in vitro)
- Tnni3 (troponin I3, cardiac type): S151 tLRRVRIsADAMMQA in Troponin (in vitro, mouse kinase); S23 PAPVRRRssANYRAY in Troponin-I_N (in vitro, mouse kinase); S24 APVRRRssANYRAYA in Troponin-I_N (in vitro, mouse kinase); S151 tLRRVRIsADAMMQA in Troponin (in vivo)
- Tsc2 (TSC complex subunit 2): S1346 QPLsKSSsSPELQTL (in vivo and in vitro, human kinase); T1228 PTLPRSNtVASFSSL (in vivo and in vitro, human kinase); S1389 QPLsKSSsSPELQTL (in vitro, human kinase)
- Tnni2 (troponin I2, fast skeletal type): S118 PLRRVRMsADAMLkA in Troponin (in vitro, human kinase)
- Ogt (O-linked N-acetylglucosamine (GlcNAc) transferase): T444 EAIASYRtALKLKPD in TPR_11 (in vivo and in vitro, human kinase)
- Sqstm1 (sequestosome 1): S293 SSCSSEVsKPDGAGE (in vivo)
- Camkk2 (calcium/calmodulin-dependent protein kinase kinase 2): T144 PRMPRRPtVESHHVS (in vivo and in vitro, human kinase); T446 IkLHPWVtRHGAEPL (in vitro, human kinase); S510 RREERSLsAPGNLLt (in vitro, human kinase); S110 RSQGGPAsSSSLDMN (in vitro, human kinase); S552 SPCGGGGsALVKGGP (in vitro, human kinase); S126 RCICPSLsYSPASSP (in vitro, human kinase); S135 SPASSPQsSPRMPRR (in vitro, human kinase); S494 KTMIRKRsFGNPFEG (in vitro, human kinase); S174 KDEIGKGsYGVVKLA in Pkinase (in vitro, human kinase)
- Cldn4 (claudin 4): S199 KPYsAKYsAARsVPA (in vivo and in vitro)
- Kcnj11 (potassium inwardly-rectifying channel, subfamily J, member 11): S385 AKPKFSIsPDSLs__ (in vivo, human kinase)
- Prkaa1 (protein kinase AMP-activated catalytic subunit alpha 1): T183 SDGEFLRtsCGSPNY in Pkinase (in vivo and in vitro); S496 AtPQRSGsISNYRSC in AdenylateSensor (in vitro); T269 VDPMKRAtIKDIREH in Pkinase (in vitro)
- Arhgef7 (Rho guanine nucleotide exchange factor 7): S71 KPSEkPVsPKSGTLK (in vivo and in vitro, human kinase)
- Acaca (acetyl-CoA carboxylase alpha): S1215 YGMTHVAsVSDVLLD in ACC_central (in vitro); S79 FHMRSsMsGLHLVKQ (in vivo and in vitro); S1200 IPtLNRMsFASNLNH in ACC_central (in vitro)
- Pde4d (phosphodiesterase 4D): S81 KSMSRNSsIASDIHG (in vitro, human kinase)
- Gabbr2 (gamma-aminobutyric acid type B receptor subunit 2): S783 VTSVNQAsTSRLEGL in GBR2_CC (in vivo and in vitro, human kinase)
- Dnm1l (dynamin 1-like): S656 VPVARKLsAREQRDC (in vivo)
- Kcnb1 (potassium voltage-gated channel subfamily B member 1): S444 ERAKRNGsIVsMNMK (in vitro, human kinase); S541 SKMAKTQsQPILNTK in Kv2channel (in vitro, human kinase)
- Lipe (lipase E, hormone sensitive type): S865 ESMRRsVsEAALAQP (in vitro, human kinase)
- Gabbr1 (gamma-aminobutyric acid type B receptor subunit 1): S948 ELRHQLQsRQQLRSR (in vitro, human kinase)
- Mlxipl (MLX interacting protein-like): S568 TLLRPPEsPDAVPEI (in vitro, human kinase)
